Caption: (A) Colour coding identifies different aspects of the glycolytic, pentose-phosphate shunt pathway, oxidative pathway, biosynthetic routes associated with synthesis of various compounds including acetylcholine and amino acid neurotransmitters, and redox shuttling. Note that oxidizable alternative substrates (e.g., lactate, acetate, amino acids or ketone bodies) cannot satisfy many important upstream functions fulfilled by glucose metabolism. Reproduced with permission from: Dienel GA (2011) Brain lactate metabolism: the discoveries and the controversies. J Cereb Blood Flow Metab, doi:10.1038/jcbfm.2011.175. (B) Different aspects and pathways of glucose metabolism can be measured by local and global methods using glucose analogues or glucose labelled in specific carbon atoms. Oxidative pathways are assessed with many labelled precursors and by direct assay of oxygen consumption. Overall pathway relationships are assessed by comparison of oxygen and glucose or total carbohydrate utilization. Note that metabolite concentration changes reflect the difference between input and output, not flux through the pool. (C) Brain imaging and spectroscopic studies depend on signals derived from metabolic activity to calculate pathway rates and redox changes. Glucose analogues (DG, FDG and 2-NBDG) have limited metabolism, are trapped as the hexose 6-phosphate, and are used to assay the hexokinase step and calculate total glucose utilization rate. Incorporation of label from glucose into TCA cycle-derived amino acids enables calculation of oxidative rates and glutamate–glutamine cycling. Respiration is assayed by PET or MRS by assaying incorporation of labelled oxygen into water. Fluorescence of endogenous redox compounds (NADH, NADPH and FAD) are used to localize and quantify redox changes under different conditions. Lactate can be released to maintain redox balance or serve as an supplementary fuel when present in high concentrations. Reprinted from Basic Neurochemistry 8th Ed, Mary C. McKenna, Gerald A. Dienel, Ursula Sonnewald, Helle S. Waagepetersen, Arne Schousboe, Chapter 11 - Energy Metabolism of the Brain, 200–231, Copyright (2012), with permission from Elsevier. (D) Use of glucose analogues to measure glucose utilization rate requires knowledge of relative rates of transport and phosphorylation of the analogue and of glucose at various glucose concentrations. DG is transported into brain faster than glucose, whereas glucose is phosphorylated by hexokinase faster than DG and the capacity for glucose transport into brain exceeds the demand for glucose. The thickness of the arrows for transport and phosphorylation are scaled to represent relative values for the rate constants for uptake into brain from arterial plasma (K1, K1*, where the asterisk denotes the glucose analogue, that is, tracer [14C]DG), efflux from brain to blood (k2 and k2*), and phosphorylation by hexokinase (k3 and k3*). The DG/Glc transport coefficient (K1*/K1) determined in rat brain ranges from approximately 1.3 to 1.5 (; ; ; ; ; ). The DG/Glc phosphorylation coefficient (k3*/k3) determined in rat brain ranges from approximately 0.22 to 0.38 (; ; ; ; ; ). The ratio of maximal transport (Tmax) to maximal phosphorylation rate (Vmax) for glucose is estimated to be approximately 3:1(; ), and the ratio of Tmax to CMRglc is estimated to be in the range of approximately 1.5–2.5 (or higher) in rat and human brain (; ; ; ; ; ; ; ), whether using the standard or reversible Michaelis–Menten kinetic model (). The lumped constant of the [14C]DG method takes these kinetic differences into account, with the net result that about two glucose molecules are phosphorylated for each DG phosphorylated (). This means that, with no correction for product loss, accumulation of metabolites of glucose should exceed DG-6-P accumulation by approximately 2-fold due to greater phosphorylation coefficient. Note that these relationships are not established for neurons, astrocytes, or oligodendrocytes or for 2-NBDG and 6-NBDG, the fluorescent glucose analogues, so differences among cell types cannot be interpreted (E) Contour map showing the steady-state brain-to-plasma distribution ratio of the non-metabolizable analogue 3-O-methylglucose and brain glucose concentration. When metabolic rate is constant and plasma glucose level held at different but fixed levels, the relationship between glucose level and methylglucose distribution ratio is illustrated by the dotted lines. The red line represents the normal resting rat brain for which Vmax/Tmax (ratio of maximal phosphorylation to maximal transport capacities) is 0.34. As plasma glucose concentration (Cp) is reduced, brain glucose level falls and the methylglucose distribution ratio rises, particularly at the lowest brain glucose levels. The continuous lines illustrate the relationships for varying demand at fixed plasma glucose level. When plasma glucose is fixed, for example, at 10 mmol/l (blue line) and metabolism is increased (i.e. Vmax/Tmax rises), brain glucose level and methylglucose distribution ratio both decrease (the blue line falls below the red line). In contrast, when metabolic rate is reduced (e.g., by anaesthesia), brain glucose level and methylglucose distribution ratio rise (blue line). Reproduced with permission from: Dienel GA, Cruz NF, Adachi K, Sokoloff L, Holden JE (1997), Determination of local brain glucose level with [14C]methylglucose: effects of glucose supply and demand, Am J Physiol., 273(5 Pt 1):E839–49. The lumped constant for DG is relatively stable during normoglycaemia and hypoglycaemia, but rises when brain glucose level falls (; ); methylglucose distribution ratio can be used to determine brain glucose level and the appropriate value for the lumped constant (). Thus, supply and demand govern the relationship between glucose and non-metabolizable and metabolizable glucose analogues. Measured and theoretical values are in good agreement for deoxyglucose and methylglucose. Similar relationships are anticipated for the relationships between intracellular and extracellular glucose levels and metabolic demand. These relationships must also be established for the non-metabolizable fluorescent tracer 6-NBDG. The ‘lumped constant’ must be determined for 2-NBDG. (F) Pyruvate production and flux through the glycolytic pathway requires regeneration of NAD+ from NADH by means of the MAS. This pathway also shuttles TCA cycle intermediates and amino acids across the mitochondrial membrane, and is essential for trafficking of labelled intermediates from mitochondria to the larger unlabelled cytoplasmic amino acid pools. Lactate production removes pyruvate as an oxidative substrate for that cell and reduces label mixing by replacing the MAS to regenerate NAD+. Lactate oxidation requires the MAS activity (see A). Reprinted from Neurochem Int. 45(2-3), Dienel GA, Cruz NF, Nutrition during brain activation: does cell-to-cell lactate shuttling contribute significantly to sweet and sour food for thought? 321–513, Copyright (2004), with permission from Elsevier.
Paper: Fueling and imaging brain activation. Gerald A Dienel. ASN Neuro. 2012;4(5):e00093. PMC3401074, F1
Pathway figure: Fueling and imaging brain activation
